shikimate(in) + H(+)(in) = shikimate(out) + H(+)(out)
Rhea reaction RHEA:28971

Left side:
- shikimate (inside): CHEBI:36208; formula C7H9O5, charge -1; SMILES O=C([O-])C1=C[C@@H](O)[C@@H](O)[C@H](O)C1
- H(+) [hydron] (inside): CHEBI:15378; formula H, charge 1; SMILES [H+]
Right side:
- shikimate (outside): CHEBI:36208; formula C7H9O5, charge -1; SMILES O=C([O-])C1=C[C@@H](O)[C@@H](O)[C@H](O)C1
- H(+) [hydron] (outside): CHEBI:15378; formula H, charge 1; SMILES [H+]
Reaction SMILES (left to right): O=C([O-])C1=C[C@@H](O)[C@@H](O)[C@H](O)C1.[H+]>>O=C([O-])C1=C[C@@H](O)[C@@H](O)[C@H](O)C1.[H+]
Status: approved, transport across a membrane, chemically balanced.
Cross-references: EcoCyc TRANS-RXN-27; MetaCyc TRANS-RXN-27

Enzymes curated in Swiss-Prot (2 proteins, 2 organisms):
- Corynebacterium glutamicum (strain R): shiA, Shikimate transporter (A4QH18; physiological direction right-to-left; curator inference; PMID:25406451)
- Escherichia coli (strain K12): shiA, Shikimate transporter (P76350; physiological direction right-to-left; curator inference)

Literature: PMID:25406451
